Subunit: CRYL1
Organism: Homo sapiens

Complexes listed under this subunit:
1. CRYL1 x2 [PDB; PDB:3f3s]